LACS7 (Long chain acyl-CoA synthetase 7, peroxisomal, Q8LKS5), Arabidopsis thaliana
============================================================

Lipid metabolism enzyme curated in SwissLipids (SLP:000001940). Curated reactions: 7.

1. ATP + (9Z)-octadecenoate + CoA => (9Z)-octadecenoyl-CoA + diphosphate + AMP (RHEA:33608)
2. ATP + CoA + (9Z,12Z)-octadecadienoate => AMP + diphosphate + (9Z,12Z)-octadecadienoyl-CoA (RHEA:33652)
3. (9Z,12Z,15Z)-octadecatrienoate + ATP + CoA => diphosphate + (9Z,12Z,15Z)-octadecatrienoyl-CoA + AMP (RHEA:44937)
4. ATP + CoA + tetradecanoate => AMP + diphosphate + tetradecanoyl-CoA (RHEA:33620)
5. CoA + ATP + hexadecanoate => hexadecanoyl-CoA + diphosphate + AMP (RHEA:30752)
6. decanoate + ATP + CoA => decanoyl-CoA + diphosphate + AMP (RHEA:33628)
7. dodecanoate + ATP + CoA => dodecanoyl-CoA + diphosphate + AMP (RHEA:33624)